# The Vitamin Uptake Transporter (VUT) Family (TC 2.A.88)

Transporter Classification Database family. Class 2: Electrochemical Potential-driven Transporters; subclass 2.A: Porters (uniporters, symporters, antiporters). Superfamily: ABC1, ABC2, ABC3 Superfamilies.

BioMNY proteins are considered to constitute tripartite biotin transporters in prokaryotes. Comparative genomic and experimental analyses (Rodionov et al., 2006) revealed the similarity of BioMN to homologous modules of prokaryotic transporters mediating uptake of metals, amino acids and vitamins. These systems resemble ATP-binding cassette (ABC; TC #3.A.1.25.1)-containing transporters and contain typical ATPases (e.g., BioM). Absence of extracytoplasmic solute-binding proteins among the members of this group, however, is a distinctive feature. Genome context analyses uncovered that only one third of the widespread bioY genes is linked to bioMN. Many bioY genes are located at loci encoding biotin biosynthesis or are unlinked to either biotin synthesis or other biotin transport genes. Heterologous expression of the bioMNY operon and of the single bioY of the α-proteobacterium Rhodobacter capsulatus conferred biotin-transport activity on recombinant E. coli cells. Kinetic analyses identified BioY as a high-capacity transporter which was converted into a high-affinity system in the presence of BioMN. BioMNY-mediated biotin uptake was severely impaired by replacement of the Walker A lysine residue of BioM demonstrating dependency of high-affinity transport on a functional ATPase. Biochemical assays revealed that the BioM, N, and Y proteins form stable complexes in membranes of the heterologous host. Expression of truncated bio transport operons, each with one gene deleted, resulted in stable BioMN complexes but revealed only low amounts of BioMY and BioNY aggregates in the absence of the respective third partner. The results suggest a mechanistically novel group of membrane transporters.

Some transporters have a conserved transmembrane protein and two nucleotide binding proteins similar to those of ABC transporters. However, unlike typical ABC transporters (E.I. Sun & M.H. Saier, unpublished results), they use small integral membrane proteins that are postulated to capture specific substrates. Both of the integral membrane protein constituents of these systems may be distantly related, and in this respect they resemble typical ABC porters. Possibly, these two transmembrane proteins comprise the pathway for transmembrane transport. However, the VUT family member, TrpP of Bacillus subtilis (2.A.88.4.1) and the ThiW ABC membrane protein homologue, 3.A.1.26.2, are clearly related by common descent. Families 2.A.88 and 2.A.87 which are part of a superfamily, and 3.A.1.26, are homologous but function as secondary versus primary active transporters, respectively. Only the S subunit is required for transport as a secondary porter.

Rodionov et al., 2009 identified 21 families of these substrate capture proteins, each with a different specificity predicted by genome context analyses. Roughly half of the substrate capture proteins (335 cases) examined by Rodionov et al., 2009 have a dedicated energizing module, but in 459 cases distributed among almost 100 gram-positive bacteria, different and unrelated substrate capture proteins share the same energy-coupling module. The shared use of energy-coupling modules was experimentally confirmed for folate, thiamine, and riboflavin transporters. Rodionov et al., 2009 proposed the name energy-coupling factor transporters for the new class of putative ABC membrane transporters. These membrane proteins are homologues to ABC-2 exporters. When evidence is minimal for association with an ABC-type ATP-hydrolyzing subunit, these porters are placed in category 2.A (secondary carriers; e.g., 2.A.88).

The uptake porters of the ABC superfamily and of the vitamin/small molecule transporters described by Rodionov et al., 2009 are homologous to the porters in the VUT family (2.A.88). In fact, our studies indicated that all uptake porters of the ABC superfamily are of the ABC2 type. When evidence suggests that homologous membrane transport proteins of the ABC2 type couple transport to ATP hydrolysis using a homologue of the ABC-type ATPases, we list these proteins in the ABC superfamily. If there is no such evidence, (e.g., experimental evidence and the occurrence of the gene for the membrane transporter protein is in an operon that lacks the ATPase and auxillary subunit) then the porter is placed into family 2.A.88.

Erkens et al. (2011) presented the crystal structure of the thiamine-specific S-component of the ECF-type ABC transporter, ThiT from Lactococcus lactis at 2.0 Å. Extensive protein-substrate interactions explain its high binding affinity for thiamine (Kd ~ 10-10 M). ThiT has a fold similar to that of the riboflavin-specific S-component RibU, with which it shares only 14% sequence identity. Two alanines in a conserved motif (AxxxA) located on the membrane-embedded surface of the S-components mediate the interaction with the energizing module. A general transport mechanism for ECF transporters is proposed (Erkens et al., 2011).

ATP binding to the ATPase, EcfAA', drives a conformational change that dissociates the EcfS subunit from the EcfAA'T module. Upon release, the RibU S subunit then binds the riboflavin transport substrate, and S subunits for distinct substrates compete for the ATP-bound state of the ECF module. Thus, ECF transporters capture the transport substrate and reproduce in vivo observations on S-subunit competition (Karpowich et al. 2015).

The reaction catalyzed by BioY is:

biotin (out) → biotin (in).

The reaction catalyzed by BioMNY is:

biotin (out) + ATP → biotin (in) + ADP + Pi